IFNA13
Organism: Homo sapiens

Complexes listed under this subunit:
P01562 x2 [Guide2Pharma, PDB; PDB:3ux9]